hsa-miR-374b-5p
Type: microRNA
Organism: Homo sapiens
Identifier: URS000033F45D_9606

Targets:
- hsa-miR-374b-5p (microRNA) represses the expression of AKT1 by post transcriptional regulation. PMID 26100275
- hsa-miR-374b-5p (microRNA) represses the expression of WNT16 by post transcriptional regulation. PMID 26100275